Causal activity model. Organism: Saccharomyces cerevisiae S288C.

1. activity of OLA1 [PMID 34571008]
   is causally upstream of or within positive regulation of cellular response to heat [PMID 34571008]

Gene products: OLA1

Model: enabled by OLA1 Scer